Organism: Shewanella pealeana (strain ATCC 700345 / ANG-SQ1)

Sub-pathway: deamido-NAD(+) from nicotinate D-ribonucleotide
Step 1 of 1: Probable nicotinate-nucleotide adenylyltransferase, gene nadD (Spea_3146), UniProt A8H7C5, EC 2.7.7.18
  nicotinate beta-D-ribonucleotide + ATP + H(+) = deamido-NAD(+) + diphosphate [RHEA:22860]
  Evidence for the pathway: by sequence model

Sub-pathway: NAD(+) from deamido-NAD(+) (ammonia route)
Step 1 of 1: NH(3)-dependent NAD(+) synthetase, gene nadE (Spea_1758), UniProt A8H3E4, EC 6.3.1.5
  deamido-NAD(+) + NH4(+) + ATP = AMP + diphosphate + NAD(+) + H(+) [RHEA:21188]
  Evidence for the pathway: by sequence model

Pathway: NAD(+) biosynthesis (cofactor biosynthesis) in Shewanella pealeana (strain ATCC 700345 / ANG-SQ1).
